MNXR198903: ABC-type vitamin B12 transporter

Reaction: H(+) (MNXM1) [side 1] + ADP (MNXM40333) [side 1] + Cbi(II) (MNXM746334) [side 1] + phosphate (MNXM9) [side 1] = ATP (MNXM3) [side 1] + Cbi(II) (MNXM746334) [side 2] + H2O (WATER) [side 1]
Mass and charge balanced. Transport between compartments.
Compounds:
- H(+) (MNXM1; mnx:PROTON), H, charge 1, SMILES [H+]
- ADP (MNXM40333; chebi:456216), C10H12N5O10P2, charge -3, SMILES NC1=NC=NC2=C1N=CN2[C@@H]1O[C@H](COP(=O)([O-])OP(=O)([O-])[O-])[C@@H](O)[C@H]1O
- Cbi(II) (MNXM746334; seedM:cpd33817), C48H71CoN11O8, charge 0, SMILES CC1=C2N3C(=C(CCC(N)=O)[C@]2(C)CC(N)=O)C=C2[N+]4=C(C(C)=C5N6[C@H]([C@H](CC(N)=O)[C@@]5(C)CCC(=O)NC[C@@H](C)O)[C@]5(C)[N+](=C1[C@@H](CCC(N)=O)[C@]5(C)CC(N)=O)[Co-2]364)[C@@H](CCC(N)=O)C2(C)C
- phosphate (MNXM9; chebi:43474), HO4P, charge -2, SMILES [H]OP(=O)([O-])[O-]
- ATP (MNXM3; chebi:30616), C10H12N5O13P3, charge -4, SMILES NC1=NC=NC2=C1N=CN2[C@@H]1O[C@H](COP(=O)([O-])OP(=O)([O-])OP(=O)([O-])[O-])[C@@H](O)[C@H]1O
- H2O (WATER; mnx:WATER), H2O, charge 0, SMILES [H]O[H]
EC numbers: 7.6.2.8 (ABC-type vitamin B12 transporter)

The same reaction in each source database:
- MetaCyc TRANS-RXN-296: cob(II)inamide [outside] + ATP [inside] + H2O [inside] => cob(II)inamide [inside] + ADP [inside] + phosphate [inside] + H+ [inside]
